Gluten-reactive T cell receptors, generation
Key event 2253, AOP-Wiki

Level of organisation: Molecular
Cell type: T cell
Organ: thymus
Component: process gene conversion (GO:0035822), object alpha-beta T cell receptor complex (GO:0042105), action occurrence
Downstream events: Gluten reactive adaptive T-cells with antigen presenting cells, co-localization
Taxa (evidence): human
Life stages: During development and at adulthood
Sex: Unspecific

Part of:
- Gluten-driven immune activation leading to celiac disease in genetically predisposed individuals (AOP 524, as molecular initiating event)

How it works:
For T cell recognition of the HLA-DQ2/8-gluten complexes, T cell receptors specifically tuned to recognize these complexes must be generated (Molberg et al., 1997; Arentz-Hansen et al., 2000; Vader et al., 2002; Broughton et al., 2012; Qiao et al., 2014). This occurs through gene rearrangement during T cell development (Sollid et al., 1989; Molberg et al., 1997; Molberg et al., 1998; Vader et al., 2002). Notably, T cell receptors specific for the immunodominant gluten epitopes exhibit distinct characteristics, which are consistently shared among patients with celiac disease (Lundin et al., 1993; Dieterich et al., 1997; Molberg et al., 1997; Molberg et al., 1998; Vader et al., 2002; Vader et al., 2002b; Meresse et al., 2004; Tollefsen et al., 2006; Fallang et al., 2009; Qiao et al., 2011; Broughton et al., 2012; Petersen et al., 2014).

How it is measured or detected:
-
TCR sequencing: To identify the specific gene sequences of gluten-reactive T cell receptors (Sollid et al., 1989; Vader et al., 2002; Qiao et al., 2011; Qiao et al., 2014).
-
T cell proliferation assays: To measure the activation and proliferation of gluten-reactive T cells in response to gluten peptides (Lundin et al., 1993; Molberg et al., 1998; Meresse et al., 2006; Fallang et al., 2009).
-
Flow cytometry: To detect TCR expression and cell surface markers on gluten-reactive T cells (Meresse et al., 2004; Broughton et al., 2012).
-
Tetramer staining: To identify gluten-reactive T cells by binding HLA-peptide complexes to T cells (Molberg et al., 1997; Tollefsen et al., 2006).
-
Cytokine production assays: To measure cytokine release (e.g., IFN-γ) to assess T cell activation (Nilsen et al., 1998; Meresse et al., 2004).
-
Mass spectrometry: To analyze deamidated gluten peptides and their interactions with TCRs (van de Wal et al., 1998; Vader et al., 2003).
-
Chromium release assays: To measure the cytotoxicity of gluten-specific CD8+ T cells (Molberg et al., 1998; Tollefsen et al., 2006).

Taxonomic applicability:
Individuals with celiac disease, especially those expressing HLA-DQ2 (such as HLA-DQ2.5) or HLA-DQ8 (Sollid et al., 1989; Lundin et al., 1993; Molberg et al., 1997; Vader et al., 2002). The generation of these T cell receptors is specific to patients with a genetic predisposition to celiac disease (Sollid et al., 1989; Molberg et al., 1997; Qiao et al., 2011; Di Niro et al., 2012). Celiac disease patients with HLA-DQ2.2 are still susceptible to generating gluten-reactive T cell receptors, but their risk of developing the disease is generally lower than for those carrying HLA-DQ2.5 (Sollid et al., 1989; Vader et al., 2003; Tollefsen et al., 2006; Qiao et al., 2014).

References:
- Arentz-Hansen H, Körner R, Molberg Ø, Quarsten H, Vader W, Kooy YMC, Lundin KEA, Koning F, Roepstorff P, Sollid LM, McAdam S. (2000). The intestinal T cell response to α-gliadin in adult celiac disease is focused on a single deamidated glutamine targeted by tissue transglutaminase. J Exp Med. 191:603-612.
- Broughton SE, Petersen J, Theodossis A, Scally SW, Loh KL, Thompson A, van Bergen J, Kooy-Winkelaar Y, Henderson KN, Beddoe T, Tye-Din JA, Mannering SI, Purcell AW, McCluskey J, Anderson RP, Koning F, Reid HH, Rossjohn J. (2012). Biased T cell receptor usage directed against human leukocyte antigen DQ8-restricted gliadin peptides is associated with celiac disease. Immunity. 37:611-621.
- Di Niro R, Mesin L, Zheng NY, Stamnaes J, Morrissey M, Lee JH, Huang M, Iversen R, du Pré MF, Qiao SW, Lundin KE, Wilson PC, Sollid LM. (2012). High abundance of plasma cells secreting transglutaminase 2-specific IgA autoantibodies with limited somatic hypermutation in celiac disease intestinal lesions. Nat Med. 18:441-445.
- Dieterich W, Ehnis T, Bauer M, Donner P, Volta U, Riecken EO, Schuppan D. (1997). Identification of tissue transglutaminase as the autoantigen of celiac disease. Nat Med. 3:797-801.
- Dieterich W, Laag E, Schöpper H, Volta U, Ferguson A, Gillett H, Riecken EO, Schuppan D. (1998). Autoantibodies to tissue transglutaminase as predictors of celiac disease. Gastroenterology. 115:1317-1321.
- Fallang LE, Bergseng E, Hotta K, Berg-Larsen A, Kim CY, Sollid LM. (2009). Differences in the risk of celiac disease associated with HLA-DQ2.5 or HLA-DQ2.2 are related to sustained gluten antigen presentation. Nat Immunol. 10:1096-1101.
- Lundin KE, Scott H, Hansen T, Paulsen G, Halstensen TS, Fausa O, Thorsby E, Sollid LM. (1993). Gliadin-specific, HLA-DQ(alpha 10501,beta 10201) restricted T cells isolated from the small intestinal mucosa of celiac disease patients. J Exp Med. 178:187-196.
- Meresse B, Chen Z, Ciszewski C, Tretiakova M, Bhagat G, Krausz TN, Raulet DH, Lanier LL, Groh V, Spies T, Ebert EC, Green PH, Jabri B. (2004). Coordinated induction by IL15 of a TCR-independent NKG2D signaling pathway converts CTL into lymphokine-activated killer cells in celiac disease. Immunity. 21:357-366.
- Meresse B, Curran SA, Ciszewski C, Orbelyan G, Setty M, Bhagat G, Lee L, Tretiakova M, Semrad C, Kistner E, Winchester RJ, Braud V, Lanier LL, Geraghty DE, Green PH, Guandalini S, Jabri B. (2006). Reprogramming of CTLs into natural killer-like cells in celiac disease. J Exp Med. 203:1343-1355.
- Molberg Ø, Kett K, Scott H, Thorsby E, Sollid LM, Lundin KE. (1997). Gliadin specific, HLA DQ2-restricted T cells are commonly found in small intestinal biopsies from coeliac disease patients, but not from controls. Scand J Immunol. 46:103-109.
- Molberg Ø, McAdam SN, Körner R, Quarsten H, Kristiansen C, Madsen L, Fugger L, Scott H, Noren O, Roepstorff P, Lundin KE, Sjöström H, Sollid LM. (1998). Tissue transglutaminase selectively modifies gliadin peptides that are recognized by gut-derived T cells in celiac disease. Nat Med. 4:713-717.
- Nilsen EM, Jahnsen FL, Lundin KE, Johansen FE, Fausa O, Sollid LM, Jahnsen J, Scott H, Brandtzaeg P. (1998). Gluten induces an intestinal cytokine response strongly dominated by interferon gamma in patients with celiac disease. Gastroenterology. 115:551-563.
- Petersen J, Montserrat V, Mujico JR, Loh KL, Beringer DX, van Liempt M, Thompson A, Mearin ML, Schweizer J, Kooy-Winkelaar Y, van Bergen J, Drijfhout JW, Kan WT, La Gruta NL, Anderson RP, Reid HH, Koning F, Rossjohn J. (2014). T-cell receptor recognition of HLA-DQ2-gliadin complexes associated with celiac disease. Nat Struct Mol Biol. 21:480-488.
- Qiao SW, Christophersen A, Lundin KE, Sollid LM. (2014). Biased usage and preferred pairing of alpha- and beta-chains of TCRs specific for an immunodominant gluten epitope in coeliac disease. Int Immunol. 26:13-19.
- Qiao SW, Raki M, Gunnarsen KS, Loset GA, Lundin KE, Sandlie I, Sollid LM. (2011). Posttranslational modification of gluten shapes TCR usage in celiac disease. J Immunol. 187:3064-3071.
- Sollid LM, Markussen G, Ek J, Gjerde H, Vartdal F, Thorsby E. (1989). Evidence for a primary association of celiac disease to a particular HLA-DQ alpha/beta heterodimer. J Exp Med. 169:345-350.
- Sollid LM, Qiao SW, Anderson RP, Gianfrani C, Koning F. (2012). Nomenclature and listing of celiac disease relevant gluten T-cell epitopes restricted by HLA-DQ molecules. Immunogenetics. 64:455-460.
- Steinsbø Ø, Henry Dunand CJ, Huang M, Mesin L, Salgado-Ferrer M, Lundin KE, Jahnsen J, Wilson PC, Sollid LM. (2014). Restricted VH/VL usage and limited mutations in gluten-specific IgA of coeliac disease lesion plasma cells. Nat Commun. 5:4041.
- Tollefsen S, Arentz-Hansen H, Fleckenstein B, Molberg Ø, Raki M, Kwok WW, Jung G, Lundin KE, Sollid LM. (2006). HLA-DQ2 and -DQ8 signatures of gluten T cell epitopes in celiac disease. J Clin Invest. 116:2226-2236.
- Vader W, de Ru A, van der Wal Y, Kooy Y, Benckhuijsen W, Mearin L, Drijfhout JW, van Veelen P, Koning F. (2002). Specificity of tissue transglutaminase explains cereal toxicity in celiac disease. J Exp Med. 195:643-649.
- Vader W, Stepniak D, Bunnik EM, Kooy Y, de Haan W, Drijfhout JW, van Veelen PA, Koning F. (2003). Characterization of cereal toxicity for celiac disease patients based on protein homology in grains. Gastroenterology. 125:1105-1113.
- Vader W, Stepniak D, Kooy Y, Mearin ML, Thompson A, Spaenij L, Koning F. (2003). The HLA-DQ2 gene dose effect in celiac disease is directly related to the magnitude and breadth of gluten-specific T-cell responses. Proc Natl Acad Sci U S A. 100:12390-12395.
- Vader W, Kooy Y, van Veelen P, de Ru A, Harris D, Benckhuijsen W, Pena S, Mearin L, Drijfhout JW, Koning F. (2002). The gluten response in children with recent onset celiac disease. A highly diverse response towards multiple gliadin and glutenin-derived peptides. Gastroenterology. 122:1729-1737.
- van de Wal Y, Kooy Y, van Veelen P, Pena S, Mearin L, Papadopoulos G, Koning F. (1998). Selective deamidation by tissue transglutaminase strongly enhances gliadin-specific T cell reactivity. J Immunol 161:1585-1588.
- van de Wal Y, Kooy Y, van Veelen P, Pena S, Mearin L, Papadopoulos G, Koning F. (1998). Small intestinal T cells of celiac disease patients recognize a natural pepsin fragment of gliadin. Proc Natl Acad Sci U S A. 95:10050-10054.
- van de Wal, Y., Kooy, Y.M.C., Veelen, van P., August, S.A., Drijfhout, J.W. and Koning, F. (1999). Glutenin is involved in the gluten-driven mucosal T cell response. Eur. J. Immunol. 29, 3133-3139.